Text mining of the figure suggests these Homo sapiens genes: DROSHA, DGCR8, IRS2

Caption: . A model for menin/ARS2-mediated processing of Let-7a in regulating endocrine cell proliferation, insulin signaling, and glucose metabolism.
Paper: Menin-mediated regulation of miRNA biogenesis uncovers the IRS2 pathway as a target for regulating pancreatic beta cells. Buddha Gurung, et al. Oncoscience. 2014;1(9):562-566. PMC4278340, Figure 1
Pathway figure: Menin-mediated regulation of miRNA biogenesis uncovers the IRS2 pathway as a target for regulating pancreatic beta cells
